Pathway: chorismate biosynthesis
Organism: Enterococcus faecalis (strain ATCC 47077 / OG1RF)

Class: Metabolic intermediate biosynthesis

Sub-pathway: chorismate from D-erythrose 4-phosphate and phosphoenolpyruvate
Step 2 of 7: 3-dehydroquinate synthase, gene aroB (OG1RF_11282), UniProt F2MTI0, EC 4.2.3.4
  7-phospho-2-dehydro-3-deoxy-D-arabino-heptonate = 3-dehydroquinate + phosphate [RHEA:21968]
  Cofactors: NAD(+), Co(2+), Zn(2+)
  Location: Cytoplasm
  Function: Catalyzes the conversion of 3-deoxy-D-arabino-heptulosonate 7-phosphate (DAHP) to dehydroquinate (DHQ).
  Evidence for the pathway: by sequence model
Step 6 of 7: 3-phosphoshikimate 1-carboxyvinyltransferase, gene aroA (OG1RF_11285), UniProt F2MTI3, EC 2.5.1.19
  3-phosphoshikimate + phosphoenolpyruvate => 5-O-(1-carboxyvinyl)-3-phosphoshikimate + phosphate [RHEA:21256]
  Location: Cytoplasm
  Function: Catalyzes the transfer of the enolpyruvyl moiety of phosphoenolpyruvate (PEP) to the 5-hydroxyl of shikimate-3-phosphate (S3P) to produce enolpyruvyl shikimate-3-phosphate and inorganic phosphate.
  Evidence for the pathway: by sequence model
